Organism: Homo sapiens
Source: CORUM
Cell line: HEK cells
Purification: coimmunoprecipitation
Reference: PMID 20976005

Subunits (2):
- CHRM2 (cholinergic receptor muscarinic 2): Muscarinic acetylcholine receptor M2
- RACK1 (receptor for activated C kinase 1): Small ribosomal subunit protein RACK1

Complex: CHRM2-RACK1 complex
RACK1 overexpression inhibits the internalization and subsequent down regulation of the M2 receptor in a receptor subtype-specific manner. Decreased RACK1 expression increases the rate of agonist internalization of the M2 receptor, but decreases the extent of subsequent down-regulation (PMID: 20976005).
Synonyms: M2-RACK1 complex
Functions: G protein-coupled receptor signaling pathway; G protein-coupled acetylcholine receptor signaling pathway
Drugs: Treatment of cells with the agonist carbachol disrupted the interaction of RACK1 with M2 (PMID: 20976005).
